MicroRNAs involved in the regulation of TLR2 signaling pathway in intestinal epithelium
MicroRNAs as Key Modulators of Intestinal Barrier Function: Pattern Recognition Receptors, Epithelial Junctional Complexes, and Therapeutic Approaches. Rezzan Sevim, et al. Dig Dis Sci. 2025 Jun 21;70(10). PMC12531326, F2

MicroRNAs involved in the regulation of TLR2 signaling pathway in intestinal epithelium. Blue arrows indicate stimulation, red arrows indicate inhibition, and dashed red arrows represent the removal of inhibition. LPS: Lipopolysaccharide, TLR2: Toll-like receptor 2, TRAP: TNF Receptor-associated protein, MyD88: Myeloid differentiation primary response gene 88, SHIP1: Src Homology 2 Domain-containing Inositol Phosphatase 1. IRAK: Interleukin-1 receptor-associated kinase, TRAF: TNF receptor-associated factor, TAK1: Transforming growth factor beta-activated kinase-1, TAB: TAK1 binding protein, MAPK: Mitogen-activated protein kinase, NEMO: NF-κB essential modulator, IKKα: IκB kinase alpha, IKKβ: IκB kinase beta, JNK: c-Jun N-terminal kinase, P38: p38 mitogen-activated protein kinase, AP-1: activator protein-1, IRF3: Interferon regulatory factor-3, IKKβ: IκB kinase beta, NF-κB: Nuclear factor kappa-light-chain enhancer of activated B cells, TNF-α: Tumor necrosis factor alpha, IL-1β: Interleukin-1 beta, IL-6: Interleukin-6. One of the key effects of miR-155 on the TLR2 signaling pathway is the inhibition of the SHIP-1 enzyme. SHIP-1 normally inhibits MyD88, helping to limit inflammation. However, miR-155 suppresses SHIP-1, which leads to increased inflammation in the intestinal epithelium and disrupts barrier function. Additionally, miR-155 activates MAPK/JNK and p38/MAPK pathways, promoting excessive intestinal inflammation and disrupting epithelial integrity. The inhibition of TAB2 and IKK-β by miR-155 further amplifies these inflammatory responses. In contrast, miR-146a suppresses TLR2 signaling by targeting molecules such as MyD88, IRAK1. TRAF6, and IKKα

Text mining of the figure suggests these Homo sapiens genes: MYD88, TRAF6, TNF
